ZBTB12: pathway-derived functional interactions
Reactome functional interaction network. Organism: Homo sapiens.

- ZBTB12 is acted on by [expression control] EGR1.